Ozone (part 43 of 46)
Homo sapiens, Comparative Toxicogenomics Database, MeSH D010126

- [Acrolein co-treated with methacrylaldehyde co-treated with alpha-pinene co-treated with Ozone] results in increased oxidation of ZEB2 mRNA (PMID 32699268)
- [Air Pollutants results in increased abundance of [Acrolein co-treated with methacrylaldehyde co-treated with alpha-pinene co-treated with Ozone]] which results in increased oxidation of ZEB2 mRNA (PMID 32699268)
- [Volatile Organic Compounds co-treated with Ozone] results in increased oxidation of ZEB2 mRNA (PMID 32699268)
- [Acrolein co-treated with methacrylaldehyde co-treated with alpha-pinene co-treated with Ozone] results in increased expression of ZFAND1 mRNA (PMID 32699268)
- [Air Pollutants results in increased abundance of [Acrolein co-treated with methacrylaldehyde co-treated with alpha-pinene co-treated with Ozone]] which results in increased expression of ZFAND1 mRNA (PMID 32699268)
- [Volatile Organic Compounds co-treated with Ozone] results in increased expression of ZFAND1 mRNA (PMID 32699268)
- [Air Pollutants results in increased abundance of Ozone] which affects the expression of ZFAND2A mRNA (PMID 35430440)
- [Acrolein co-treated with methacrylaldehyde co-treated with alpha-pinene co-treated with Ozone] results in increased oxidation of ZFAND2B mRNA (PMID 32699268)
- [Acrolein co-treated with methacrylaldehyde co-treated with Ozone] results in increased oxidation of ZFAND2B mRNA (PMID 32845096)
- [Air Pollutants results in increased abundance of [Acrolein co-treated with methacrylaldehyde co-treated with alpha-pinene co-treated with Ozone]] which results in increased oxidation of ZFAND2B mRNA (PMID 32699268)
- [Volatile Organic Compounds co-treated with Ozone] results in increased oxidation of ZFAND2B mRNA (PMID 32699268)
- [Acrolein co-treated with methacrylaldehyde co-treated with alpha-pinene co-treated with Ozone] results in decreased expression of ZFAND5 mRNA (PMID 32699268)
- [Air Pollutants results in increased abundance of [Acrolein co-treated with methacrylaldehyde co-treated with alpha-pinene co-treated with Ozone]] which results in decreased expression of ZFAND5 mRNA (PMID 32699268)
- [Volatile Organic Compounds co-treated with Ozone] results in decreased expression of ZFAND5 mRNA (PMID 32699268)
- [Acrolein co-treated with methacrylaldehyde co-treated with alpha-pinene co-treated with Ozone] affects the expression of ZFAT mRNA (PMID 32699268)
- [Air Pollutants results in increased abundance of [Acrolein co-treated with methacrylaldehyde co-treated with alpha-pinene co-treated with Ozone]] which affects the expression of ZFAT mRNA (PMID 32699268)
- [Volatile Organic Compounds co-treated with Ozone] affects the expression of ZFAT mRNA (PMID 32699268)
- [Acrolein co-treated with methacrylaldehyde co-treated with alpha-pinene co-treated with Ozone] results in increased oxidation of ZFC3H1 mRNA (PMID 32699268)
- [Air Pollutants results in increased abundance of [Acrolein co-treated with methacrylaldehyde co-treated with alpha-pinene co-treated with Ozone]] which results in increased oxidation of ZFC3H1 mRNA (PMID 32699268)
- [Volatile Organic Compounds co-treated with Ozone] results in increased oxidation of ZFC3H1 mRNA (PMID 32699268)
- [Acrolein co-treated with methacrylaldehyde co-treated with alpha-pinene co-treated with Ozone] results in decreased expression of ZFP1 mRNA (PMID 32699268)
- [Air Pollutants results in increased abundance of [Acrolein co-treated with methacrylaldehyde co-treated with alpha-pinene co-treated with Ozone]] which results in decreased expression of ZFP1 mRNA (PMID 32699268)
- [Volatile Organic Compounds co-treated with Ozone] results in decreased expression of ZFP1 mRNA (PMID 32699268)
- [Air Pollutants results in increased abundance of Ozone] which affects the expression of ZFP14 mRNA (PMID 35430440)
- [Air Pollutants results in increased abundance of Ozone] which affects the expression of ZFP36 mRNA (PMID 35430440)
- [Air Pollutants results in increased abundance of Ozone] which affects the expression of ZFP41 mRNA (PMID 35430440)
- [Air Pollutants results in increased abundance of Ozone] which affects the expression of ZFP62 mRNA (PMID 35430440)
- [Air Pollutants results in increased abundance of Ozone] which affects the expression of ZFP64 mRNA (PMID 35430440)
- [Acrolein co-treated with methacrylaldehyde co-treated with alpha-pinene co-treated with Ozone] results in decreased expression of ZFP69 mRNA (PMID 32699268)
- [Acrolein co-treated with methacrylaldehyde co-treated with Ozone] results in decreased expression of ZFP69 mRNA (PMID 32845096)
- [Air Pollutants results in increased abundance of [Acrolein co-treated with methacrylaldehyde co-treated with alpha-pinene co-treated with Ozone]] which results in decreased expression of ZFP69 mRNA (PMID 32699268)
- [Volatile Organic Compounds co-treated with Ozone] results in decreased expression of ZFP69 mRNA (PMID 32699268)
- [Air Pollutants results in increased abundance of Ozone] which affects the expression of ZFP90 mRNA (PMID 35430440)
- [Air Pollutants results in increased abundance of Ozone] which affects the expression of ZFX mRNA (PMID 35430440)
- [Acrolein co-treated with methacrylaldehyde co-treated with alpha-pinene co-treated with Ozone] affects the expression of ZFYVE19 mRNA (PMID 32699268)
- [Acrolein co-treated with methacrylaldehyde co-treated with Ozone] results in increased expression of ZFYVE19 mRNA (PMID 32845096)
- [Air Pollutants results in increased abundance of [Acrolein co-treated with methacrylaldehyde co-treated with alpha-pinene co-treated with Ozone]] which affects the expression of ZFYVE19 mRNA (PMID 32699268)
- [Volatile Organic Compounds co-treated with Ozone] affects the expression of ZFYVE19 mRNA (PMID 32699268)
- [Acrolein co-treated with methacrylaldehyde co-treated with alpha-pinene co-treated with Ozone] results in decreased expression of and results in increased oxidation of ZFYVE26 mRNA (PMID 32699268)
- [Acrolein co-treated with methacrylaldehyde co-treated with Ozone] results in increased oxidation of ZFYVE26 mRNA (PMID 32845096)
- [Air Pollutants results in increased abundance of [Acrolein co-treated with methacrylaldehyde co-treated with alpha-pinene co-treated with Ozone]] which results in decreased expression of and results in increased oxidation of ZFYVE26 mRNA (PMID 32699268)
- [Volatile Organic Compounds co-treated with Ozone] results in decreased expression of and results in increased oxidation of ZFYVE26 mRNA (PMID 32699268)
- [Acrolein co-treated with methacrylaldehyde co-treated with alpha-pinene co-treated with Ozone] results in decreased expression of ZFYVE27 mRNA (PMID 32699268)
- [Air Pollutants results in increased abundance of [Acrolein co-treated with methacrylaldehyde co-treated with alpha-pinene co-treated with Ozone]] which results in decreased expression of ZFYVE27 mRNA (PMID 32699268)
- [Volatile Organic Compounds co-treated with Ozone] results in decreased expression of ZFYVE27 mRNA (PMID 32699268)
- [Acrolein co-treated with methacrylaldehyde co-treated with alpha-pinene co-treated with Ozone] results in increased oxidation of ZGPAT mRNA (PMID 32699268)
- [Air Pollutants results in increased abundance of [Acrolein co-treated with methacrylaldehyde co-treated with alpha-pinene co-treated with Ozone]] which results in increased oxidation of ZGPAT mRNA (PMID 32699268)
- [Air Pollutants results in increased abundance of Ozone] which affects the expression of ZGPAT mRNA (PMID 35430440)
- [Volatile Organic Compounds co-treated with Ozone] results in increased oxidation of ZGPAT mRNA (PMID 32699268)
- [Air Pollutants results in increased abundance of Ozone] which affects the expression of ZHX1-C8ORF76 mRNA (PMID 35430440)
- [Acrolein co-treated with methacrylaldehyde co-treated with alpha-pinene co-treated with Ozone] results in decreased expression of ZHX3 mRNA (PMID 32699268)
- [Air Pollutants results in increased abundance of [Acrolein co-treated with methacrylaldehyde co-treated with alpha-pinene co-treated with Ozone]] which results in decreased expression of ZHX3 mRNA (PMID 32699268)
- [Volatile Organic Compounds co-treated with Ozone] results in decreased expression of ZHX3 mRNA (PMID 32699268)
- [Air Pollutants results in increased abundance of Ozone] which affects the expression of ZKSCAN8 mRNA (PMID 35430440)
- [Acrolein co-treated with methacrylaldehyde co-treated with alpha-pinene co-treated with Ozone] results in increased oxidation of ZMAT2 mRNA (PMID 32699268)
- [Air Pollutants results in increased abundance of [Acrolein co-treated with methacrylaldehyde co-treated with alpha-pinene co-treated with Ozone]] which results in increased oxidation of ZMAT2 mRNA (PMID 32699268)
- [Volatile Organic Compounds co-treated with Ozone] results in increased oxidation of ZMAT2 mRNA (PMID 32699268)
- [Acrolein co-treated with methacrylaldehyde co-treated with alpha-pinene co-treated with Ozone] results in increased oxidation of ZMIZ2 mRNA (PMID 32699268)
- [Air Pollutants results in increased abundance of [Acrolein co-treated with methacrylaldehyde co-treated with alpha-pinene co-treated with Ozone]] which results in increased oxidation of ZMIZ2 mRNA (PMID 32699268)
- [Volatile Organic Compounds co-treated with Ozone] results in increased oxidation of ZMIZ2 mRNA (PMID 32699268)
- [Air Pollutants results in increased abundance of Ozone] which affects the expression of ZMPSTE24 mRNA (PMID 35430440)
- [Air Pollutants results in increased abundance of Ozone] which affects the expression of ZMYM1 mRNA (PMID 35430440)
- [Acrolein co-treated with methacrylaldehyde co-treated with alpha-pinene co-treated with Ozone] results in increased oxidation of ZMYM3 mRNA (PMID 32699268)
- [Air Pollutants results in increased abundance of [Acrolein co-treated with methacrylaldehyde co-treated with alpha-pinene co-treated with Ozone]] which results in increased oxidation of ZMYM3 mRNA (PMID 32699268)
- [Volatile Organic Compounds co-treated with Ozone] results in increased oxidation of ZMYM3 mRNA (PMID 32699268)
- [Acrolein co-treated with methacrylaldehyde co-treated with alpha-pinene co-treated with Ozone] results in decreased expression of ZMYM5 mRNA (PMID 32699268)
- [Air Pollutants results in increased abundance of [Acrolein co-treated with methacrylaldehyde co-treated with alpha-pinene co-treated with Ozone]] which results in decreased expression of ZMYM5 mRNA (PMID 32699268)
- [Volatile Organic Compounds co-treated with Ozone] results in decreased expression of ZMYM5 mRNA (PMID 32699268)
- [Acrolein co-treated with methacrylaldehyde co-treated with Ozone] results in increased oxidation of ZMYND11 mRNA (PMID 32845096)
- [Air Pollutants results in increased abundance of Ozone] which affects the expression of ZMYND15 mRNA (PMID 35430440)
- [Acrolein co-treated with methacrylaldehyde co-treated with alpha-pinene co-treated with Ozone] results in decreased expression of ZMYND8 mRNA (PMID 32699268)
- [Acrolein co-treated with methacrylaldehyde co-treated with Ozone] results in decreased expression of ZMYND8 mRNA (PMID 32845096)
- [Air Pollutants results in increased abundance of [Acrolein co-treated with methacrylaldehyde co-treated with alpha-pinene co-treated with Ozone]] which results in decreased expression of ZMYND8 mRNA (PMID 32699268)
- [Volatile Organic Compounds co-treated with Ozone] results in decreased expression of ZMYND8 mRNA (PMID 32699268)
- [Air Pollutants results in increased abundance of Ozone] which affects the expression of ZNF101 mRNA (PMID 35430440)
- [[Ozone results in increased oxidation of dimethylselenide] which results in increased expression of ZNF114-AS1 mRNA] which results in increased expression of ZNF114 mRNA (PMID 33656867)
- [Ozone results in increased oxidation of dimethylselenide] which results in increased expression of ZNF114-AS1 mRNA (PMID 33656867)
- [Acrolein co-treated with methacrylaldehyde co-treated with alpha-pinene co-treated with Ozone] results in decreased expression of ZNF12 mRNA (PMID 32699268)
- [Air Pollutants results in increased abundance of [Acrolein co-treated with methacrylaldehyde co-treated with alpha-pinene co-treated with Ozone]] which results in decreased expression of ZNF12 mRNA (PMID 32699268)
- [Volatile Organic Compounds co-treated with Ozone] results in decreased expression of ZNF12 mRNA (PMID 32699268)
- [Air Pollutants results in increased abundance of Ozone] which affects the expression of ZNF121 mRNA (PMID 35430440)
- [Air Pollutants results in increased abundance of Ozone] which affects the expression of ZNF17 mRNA (PMID 35430440)
- [Acrolein co-treated with methacrylaldehyde co-treated with alpha-pinene co-treated with Ozone] results in decreased expression of ZNF180 mRNA (PMID 32699268)
- [Acrolein co-treated with methacrylaldehyde co-treated with Ozone] results in decreased expression of ZNF180 mRNA (PMID 32845096)
- [Air Pollutants results in increased abundance of [Acrolein co-treated with methacrylaldehyde co-treated with alpha-pinene co-treated with Ozone]] which results in decreased expression of ZNF180 mRNA (PMID 32699268)
- [Volatile Organic Compounds co-treated with Ozone] results in decreased expression of ZNF180 mRNA (PMID 32699268)
- [Acrolein co-treated with methacrylaldehyde co-treated with alpha-pinene co-treated with Ozone] results in increased expression of ZNF185 mRNA (PMID 32699268)
- [Acrolein co-treated with methacrylaldehyde co-treated with Ozone] results in increased expression of ZNF185 mRNA (PMID 32845096)
- [Air Pollutants results in increased abundance of [Acrolein co-treated with methacrylaldehyde co-treated with alpha-pinene co-treated with Ozone]] which results in increased expression of ZNF185 mRNA (PMID 32699268)
- [Volatile Organic Compounds co-treated with Ozone] results in increased expression of ZNF185 mRNA (PMID 32699268)
- [Acrolein co-treated with methacrylaldehyde co-treated with alpha-pinene co-treated with Ozone] results in increased expression of ZNF211 mRNA (PMID 32699268)
- [Acrolein co-treated with methacrylaldehyde co-treated with Ozone] results in increased expression of ZNF211 mRNA (PMID 32845096)
- [Air Pollutants results in increased abundance of [Acrolein co-treated with methacrylaldehyde co-treated with alpha-pinene co-treated with Ozone]] which results in increased expression of ZNF211 mRNA (PMID 32699268)
- [Volatile Organic Compounds co-treated with Ozone] results in increased expression of ZNF211 mRNA (PMID 32699268)
- [Acrolein co-treated with methacrylaldehyde co-treated with alpha-pinene co-treated with Ozone] results in increased oxidation of ZNF215 mRNA (PMID 32699268)
- [Air Pollutants results in increased abundance of [Acrolein co-treated with methacrylaldehyde co-treated with alpha-pinene co-treated with Ozone]] which results in increased oxidation of ZNF215 mRNA (PMID 32699268)
- [Volatile Organic Compounds co-treated with Ozone] results in increased oxidation of ZNF215 mRNA (PMID 32699268)
- [Acrolein co-treated with methacrylaldehyde co-treated with alpha-pinene co-treated with Ozone] results in increased oxidation of ZNF219 mRNA (PMID 32699268)
- [Air Pollutants results in increased abundance of [Acrolein co-treated with methacrylaldehyde co-treated with alpha-pinene co-treated with Ozone]] which results in increased oxidation of ZNF219 mRNA (PMID 32699268)
- [Volatile Organic Compounds co-treated with Ozone] results in increased oxidation of ZNF219 mRNA (PMID 32699268)
- [Acrolein co-treated with methacrylaldehyde co-treated with alpha-pinene co-treated with Ozone] results in increased oxidation of ZNF224 mRNA (PMID 32699268)
- [Air Pollutants results in increased abundance of [Acrolein co-treated with methacrylaldehyde co-treated with alpha-pinene co-treated with Ozone]] which results in increased oxidation of ZNF224 mRNA (PMID 32699268)
- [Volatile Organic Compounds co-treated with Ozone] results in increased oxidation of ZNF224 mRNA (PMID 32699268)
- [Air Pollutants results in increased abundance of Ozone] which affects the expression of ZNF226 mRNA (PMID 35430440)
- [Acrolein co-treated with methacrylaldehyde co-treated with alpha-pinene co-treated with Ozone] results in decreased expression of ZNF227 mRNA (PMID 32699268)
- [Air Pollutants results in increased abundance of [Acrolein co-treated with methacrylaldehyde co-treated with alpha-pinene co-treated with Ozone]] which results in decreased expression of ZNF227 mRNA (PMID 32699268)
- [Air Pollutants results in increased abundance of Ozone] which affects the expression of ZNF227 mRNA (PMID 35430440)
- [Volatile Organic Compounds co-treated with Ozone] results in decreased expression of ZNF227 mRNA (PMID 32699268)
- [Acrolein co-treated with methacrylaldehyde co-treated with alpha-pinene co-treated with Ozone] results in increased expression of ZNF23 mRNA (PMID 32699268)
- [Air Pollutants results in increased abundance of [Acrolein co-treated with methacrylaldehyde co-treated with alpha-pinene co-treated with Ozone]] which results in increased expression of ZNF23 mRNA (PMID 32699268)
- [Volatile Organic Compounds co-treated with Ozone] results in increased expression of ZNF23 mRNA (PMID 32699268)
- [Air Pollutants results in increased abundance of Ozone] which affects the expression of ZNF239 mRNA (PMID 35430440)
- [Acrolein co-treated with methacrylaldehyde co-treated with alpha-pinene co-treated with Ozone] results in increased oxidation of ZNF24 mRNA (PMID 32699268)
- [Air Pollutants results in increased abundance of [Acrolein co-treated with methacrylaldehyde co-treated with alpha-pinene co-treated with Ozone]] which results in increased oxidation of ZNF24 mRNA (PMID 32699268)
- [Air Pollutants results in increased abundance of Ozone] which affects the expression of ZNF24 mRNA (PMID 35430440)
- [Volatile Organic Compounds co-treated with Ozone] results in increased oxidation of ZNF24 mRNA (PMID 32699268)
- [Air Pollutants results in increased abundance of Ozone] which affects the expression of ZNF253 mRNA (PMID 35430440)
- [Acrolein co-treated with methacrylaldehyde co-treated with alpha-pinene co-treated with Ozone] results in increased expression of ZNF256 mRNA (PMID 32699268)
- [Air Pollutants results in increased abundance of [Acrolein co-treated with methacrylaldehyde co-treated with alpha-pinene co-treated with Ozone]] which results in increased expression of ZNF256 mRNA (PMID 32699268)
- [Volatile Organic Compounds co-treated with Ozone] results in increased expression of ZNF256 mRNA (PMID 32699268)
- [Air Pollutants results in increased abundance of Ozone] which affects the expression of ZNF260 mRNA (PMID 35430440)
- [Acrolein co-treated with methacrylaldehyde co-treated with alpha-pinene co-treated with Ozone] results in decreased expression of ZNF264 mRNA (PMID 32699268)
- [Air Pollutants results in increased abundance of [Acrolein co-treated with methacrylaldehyde co-treated with alpha-pinene co-treated with Ozone]] which results in decreased expression of ZNF264 mRNA (PMID 32699268)
- [Volatile Organic Compounds co-treated with Ozone] results in decreased expression of ZNF264 mRNA (PMID 32699268)
- [Acrolein co-treated with methacrylaldehyde co-treated with alpha-pinene co-treated with Ozone] results in increased expression of ZNF268 mRNA (PMID 32699268)
- [Air Pollutants results in increased abundance of [Acrolein co-treated with methacrylaldehyde co-treated with alpha-pinene co-treated with Ozone]] which results in increased expression of ZNF268 mRNA (PMID 32699268)
- [Volatile Organic Compounds co-treated with Ozone] results in increased expression of ZNF268 mRNA (PMID 32699268)
- [Air Pollutants results in increased abundance of Ozone] which affects the expression of ZNF28 mRNA (PMID 35430440)
- [Air Pollutants results in increased abundance of Ozone] which affects the expression of ZNF284 mRNA (PMID 35430440)
- [Acrolein co-treated with methacrylaldehyde co-treated with alpha-pinene co-treated with Ozone] results in decreased expression of ZNF296 mRNA (PMID 32699268)
- [Air Pollutants results in increased abundance of [Acrolein co-treated with methacrylaldehyde co-treated with alpha-pinene co-treated with Ozone]] which results in decreased expression of ZNF296 mRNA (PMID 32699268)
- [Volatile Organic Compounds co-treated with Ozone] results in decreased expression of ZNF296 mRNA (PMID 32699268)
- [Acrolein co-treated with methacrylaldehyde co-treated with alpha-pinene co-treated with Ozone] results in increased oxidation of ZNF30 mRNA (PMID 32699268)
- [Air Pollutants results in increased abundance of [Acrolein co-treated with methacrylaldehyde co-treated with alpha-pinene co-treated with Ozone]] which results in increased oxidation of ZNF30 mRNA (PMID 32699268)
- [Volatile Organic Compounds co-treated with Ozone] results in increased oxidation of ZNF30 mRNA (PMID 32699268)
- [Air Pollutants results in increased abundance of Ozone] which affects the expression of ZNF316 mRNA (PMID 35430440)
- [Air Pollutants results in increased abundance of Ozone] which affects the expression of ZNF320 mRNA (PMID 35430440)
- [Acrolein co-treated with methacrylaldehyde co-treated with Ozone] results in decreased expression of ZNF345 mRNA (PMID 32845096)
- [Air Pollutants results in increased abundance of Ozone] which affects the expression of ZNF394 mRNA (PMID 35430440)
- [Air Pollutants results in increased abundance of Ozone] which affects the expression of ZNF407 mRNA (PMID 35430440)
- [Acrolein co-treated with methacrylaldehyde co-treated with alpha-pinene co-treated with Ozone] results in increased oxidation of ZNF410 mRNA (PMID 32699268)
- [Air Pollutants results in increased abundance of [Acrolein co-treated with methacrylaldehyde co-treated with alpha-pinene co-treated with Ozone]] which results in increased oxidation of ZNF410 mRNA (PMID 32699268)
- [Volatile Organic Compounds co-treated with Ozone] results in increased oxidation of ZNF410 mRNA (PMID 32699268)
- [Air Pollutants results in increased abundance of Ozone] which affects the expression of ZNF414 mRNA (PMID 35430440)
- [Acrolein co-treated with methacrylaldehyde co-treated with alpha-pinene co-treated with Ozone] results in decreased expression of ZNF418 mRNA (PMID 32699268)
- [Air Pollutants results in increased abundance of [Acrolein co-treated with methacrylaldehyde co-treated with alpha-pinene co-treated with Ozone]] which results in decreased expression of ZNF418 mRNA (PMID 32699268)
- [Volatile Organic Compounds co-treated with Ozone] results in decreased expression of ZNF418 mRNA (PMID 32699268)
- [Air Pollutants results in increased abundance of Ozone] which affects the expression of ZNF419 mRNA (PMID 35430440)
- [Air Pollutants results in increased abundance of Ozone] which affects the expression of ZNF426 mRNA (PMID 35430440)
- [Air Pollutants results in increased abundance of Ozone] which affects the expression of ZNF43 mRNA (PMID 35430440)
- [Air Pollutants results in increased abundance of Ozone] which affects the expression of ZNF431 mRNA (PMID 35430440)
- [Air Pollutants results in increased abundance of Ozone] which affects the expression of ZNF432 mRNA (PMID 35430440)
- [Acrolein co-treated with methacrylaldehyde co-treated with alpha-pinene co-treated with Ozone] results in decreased expression of and results in increased oxidation of ZNF45 mRNA (PMID 32699268)
- [Air Pollutants results in increased abundance of [Acrolein co-treated with methacrylaldehyde co-treated with alpha-pinene co-treated with Ozone]] which results in decreased expression of and results in increased oxidation of ZNF45 mRNA (PMID 32699268)
- [Air Pollutants results in increased abundance of Ozone] which affects the expression of ZNF45 mRNA (PMID 35430440)
- [Volatile Organic Compounds co-treated with Ozone] results in decreased expression of and results in increased oxidation of ZNF45 mRNA (PMID 32699268)
- [Acrolein co-treated with methacrylaldehyde co-treated with alpha-pinene co-treated with Ozone] results in decreased expression of ZNF451 mRNA (PMID 32699268)
- [Air Pollutants results in increased abundance of [Acrolein co-treated with methacrylaldehyde co-treated with alpha-pinene co-treated with Ozone]] which results in decreased expression of ZNF451 mRNA (PMID 32699268)
- [Volatile Organic Compounds co-treated with Ozone] results in decreased expression of ZNF451 mRNA (PMID 32699268)
- [Air Pollutants results in increased abundance of Ozone] which affects the expression of ZNF468 mRNA (PMID 35430440)
- [Acrolein co-treated with methacrylaldehyde co-treated with alpha-pinene co-treated with Ozone] results in increased oxidation of ZNF480 mRNA (PMID 32699268)
- [Air Pollutants results in increased abundance of [Acrolein co-treated with methacrylaldehyde co-treated with alpha-pinene co-treated with Ozone]] which results in increased oxidation of ZNF480 mRNA (PMID 32699268)
- [Air Pollutants results in increased abundance of Ozone] which affects the expression of ZNF480 mRNA (PMID 35430440)
- [Volatile Organic Compounds co-treated with Ozone] results in increased oxidation of ZNF480 mRNA (PMID 32699268)
- [Acrolein co-treated with methacrylaldehyde co-treated with alpha-pinene co-treated with Ozone] results in decreased expression of ZNF487 mRNA (PMID 32699268)
- [Air Pollutants results in increased abundance of [Acrolein co-treated with methacrylaldehyde co-treated with alpha-pinene co-treated with Ozone]] which results in decreased expression of ZNF487 mRNA (PMID 32699268)
- [Volatile Organic Compounds co-treated with Ozone] results in decreased expression of ZNF487 mRNA (PMID 32699268)
- [Air Pollutants results in increased abundance of Ozone] which affects the expression of ZNF490 mRNA (PMID 35430440)
- [Air Pollutants results in increased abundance of Ozone] which affects the expression of ZNF506 mRNA (PMID 35430440)
- [Air Pollutants results in increased abundance of Ozone] which affects the expression of ZNF510 mRNA (PMID 35430440)
- [Air Pollutants results in increased abundance of Ozone] which affects the expression of ZNF516 mRNA (PMID 35430440)
- [Air Pollutants results in increased abundance of Ozone] which affects the expression of ZNF526 mRNA (PMID 35430440)
- [Air Pollutants results in increased abundance of Ozone] which affects the expression of ZNF527 mRNA (PMID 35430440)
- [Air Pollutants results in increased abundance of Ozone] which affects the expression of ZNF528 mRNA (PMID 35430440)
- [Acrolein co-treated with methacrylaldehyde co-treated with alpha-pinene co-treated with Ozone] results in increased oxidation of ZNF532 mRNA (PMID 32699268)
- [Air Pollutants results in increased abundance of [Acrolein co-treated with methacrylaldehyde co-treated with alpha-pinene co-treated with Ozone]] which results in increased oxidation of ZNF532 mRNA (PMID 32699268)
- [Volatile Organic Compounds co-treated with Ozone] results in increased oxidation of ZNF532 mRNA (PMID 32699268)
- [Air Pollutants results in increased abundance of Ozone] which affects the expression of ZNF543 mRNA (PMID 35430440)
- [Air Pollutants results in increased abundance of Ozone] which affects the expression of ZNF554 mRNA (PMID 35430440)
- [Air Pollutants results in increased abundance of Ozone] which affects the expression of ZNF555 mRNA (PMID 35430440)
- [Acrolein co-treated with methacrylaldehyde co-treated with alpha-pinene co-treated with Ozone] results in increased expression of ZNF559 mRNA (PMID 32699268)
- [Acrolein co-treated with methacrylaldehyde co-treated with Ozone] results in increased expression of ZNF559 mRNA (PMID 32845096)
- [Air Pollutants results in increased abundance of [Acrolein co-treated with methacrylaldehyde co-treated with alpha-pinene co-treated with Ozone]] which results in increased expression of ZNF559 mRNA (PMID 32699268)
- [Volatile Organic Compounds co-treated with Ozone] results in increased expression of ZNF559 mRNA (PMID 32699268)
- [Air Pollutants results in increased abundance of Ozone] which affects the expression of ZNF561 mRNA (PMID 35430440)
- [Acrolein co-treated with methacrylaldehyde co-treated with alpha-pinene co-treated with Ozone] results in decreased expression of and results in increased oxidation of ZNF562 mRNA (PMID 32699268)
- [Acrolein co-treated with methacrylaldehyde co-treated with Ozone] results in decreased expression of ZNF562 mRNA (PMID 32845096)
- [Air Pollutants results in increased abundance of [Acrolein co-treated with methacrylaldehyde co-treated with alpha-pinene co-treated with Ozone]] which results in decreased expression of and results in increased oxidation of ZNF562 mRNA (PMID 32699268)
- [Air Pollutants results in increased abundance of Ozone] which affects the expression of ZNF562 mRNA (PMID 35430440)
- [Volatile Organic Compounds co-treated with Ozone] results in decreased expression of and results in increased oxidation of ZNF562 mRNA (PMID 32699268)
- [Acrolein co-treated with methacrylaldehyde co-treated with alpha-pinene co-treated with Ozone] results in decreased expression of ZNF569 mRNA (PMID 32699268)
- [Acrolein co-treated with methacrylaldehyde co-treated with Ozone] results in decreased expression of ZNF569 mRNA (PMID 32845096)
- [Air Pollutants results in increased abundance of [Acrolein co-treated with methacrylaldehyde co-treated with alpha-pinene co-treated with Ozone]] which results in decreased expression of ZNF569 mRNA (PMID 32699268)
- [Volatile Organic Compounds co-treated with Ozone] results in decreased expression of ZNF569 mRNA (PMID 32699268)
- [Acrolein co-treated with methacrylaldehyde co-treated with alpha-pinene co-treated with Ozone] results in increased oxidation of ZNF57 mRNA (PMID 32699268)
- [Air Pollutants results in increased abundance of [Acrolein co-treated with methacrylaldehyde co-treated with alpha-pinene co-treated with Ozone]] which results in increased oxidation of ZNF57 mRNA (PMID 32699268)
